Pathway figure: Pictorial Abstract showing that the molecular or therapeutic inhibition of TRPM7 expression and/or activity attenuates the cancer stem cell-like and metastatic phenotypes of lung cancer cells through the modulation of the Hsp90A/uPA/MMP2 signaling
Paper: TRPM7 overexpression enhances the cancer stem cell-like and metastatic phenotypes of lung cancer through modulation of the Hsp90α/uPA/MMP2 signaling pathway. Kai Liu, et al. BMC Cancer. 2018;18:1167. PMC6258145, F6
Candidate Homo sapiens genes, from OCR of the figure and alias matching: CDH2, MMP2, TRPM7, CDH1, SOX2, KLF4

Caption: Pictorial Abstract showing that the molecular or therapeutic inhibition of TRPM7 expression and/or activity attenuates the cancer stem cell-like and metastatic phenotypes of lung cancer cells through the modulation of the Hsp90α/uPA/MMP2 signaling
